31-hydroxy-L-isoleucine 4-dioxygenase
EC 1.14.11.75
Class: Oxidoreductases > Acting on paired donors, with incorporation or reduction of molecular oxygen > With 2-oxoglutarate as one donor, and incorporation of one atom of oxygen into each donor
Systematic name: 31-hydroxy-L-isoleucine,2-oxoglutarate:oxygen oxidoreductase (4S-hydroxylating)
Also called: hilB (gene name); 4'-hydroxy-L-isoleucine 4-dioxygenase (incorrect)

## Reaction
- 31-hydroxy-L-isoleucine + 2-oxoglutarate + O2 = (4S)-31,4-dihydroxy-L-isoleucine + succinate + CO2

## Reactions in KEGG
- 3(1)-Hydroxy-L-isoleucine + 2-Oxoglutarate + Oxygen <=> (4S)-31,4-Dihydroxy-L-isoleucine + Succinate + CO2 (R12651)

## Substrates
- 31-hydroxy-L-isoleucine; 2-oxoglutarate; O2

## Products
- (4S)-31,4-dihydroxy-L-isoleucine; succinate; CO2

## Comment
- Requires Fe2+ and ascorbate. The enzyme has been characterized from the bacterium Pantoea ananatis.

## Orthologs
- 31-hydroxy-L-isoleucine 4-dioxygenase (hliB, K24449)

## History
- EC 1.14.11.75 created 2020

## References
- Smirnov SV et al. A novel l-isoleucine-4'-dioxygenase and l-isoleucine dihydroxylation cascade in Pantoea ananatis. Microbiologyopen 2:471-81 (2013) PMID:23554367
